# Transferred to 4.2.3.5
EC 4.6.1.4
Class: Lyases > Phosphorus-oxygen lyases > Phosphorus-oxygen lyases (only sub-subclass identified to date)

Comment
  Transferred entry: chorismate synthase. Now EC 4.2.3.5, chorismate synthase

History
  EC 4.6.1.4 created 1978, modified 1983, deleted 2000
